ARRB2 (arrestin beta 2)
Homo sapiens, PhosphoSitePlus regulatory sites

Protein type: Adaptor/scaffold
UniProt: P32121

Modified sites with a known effect (5):
- S14 phosphorylation: TRVFKKSsPNCKLTV | function: receptor internalization, induced | PMID 26324936
- Y64 phosphorylation: TLTCAFRyGREDLDV | domain Arrestin_N | function: activity, induced; molecular association, regulation; protein conformation | process: carcinogenesis, induced | protein binding: RKHD4 (induced); IGF1R (induced) | PMID 37521868
- Y250 phosphorylation: CLFSTAQyKCPVAQL | domain Arrestin_C | function: activity, induced; molecular association, regulation; protein conformation | process: carcinogenesis, induced | protein binding: RKHD4 (induced); IGF1R (induced) | PMID 37521868
- T276 phosphorylation: FCKVYTItPLLSDNR | domain Arrestin_C | function: receptor internalization, induced | PMID 26324936
- K295 sumoylation: LALDGKLkHEDTNLA | domain Arrestin_C | function: molecular association, regulation; ubiquitination | process: transcription, induced; signaling pathway regulation | protein binding: TRAF6 (disrupted) | note: enhances TRAF6 oligomerization, regulation of TRAF6 signaling | PMID 25425640
